Text mining of the figure suggests these Homo sapiens genes: MIR1246, FOXA2, HIF1A, SHH, ZIC2, RORA, MEIS2, E2F5, CDC73, MTOR, CTNNB1, EGF

Caption: Schematic presentation of upstream regulation of the SHH signaling pathway and its associations with other cancer-related cellular pathways. Proteins are presented by oval shapes, microRNAs by hairpins and pathways by cropped rectangles. SHH, Sonic Hedgehog; mTOR, mammalian target of rapamycin; HIF, hypoxia-inducible factor; EGF, epidermal growth factor; TNF, tumor necrosis factor; NF-κB, nuclear factor κB; TNF, tumor necrosis factor.
Paper: Sonic Hedgehog signaling pathway in gynecological and genitourinary cancer (Review). Anna Kotulak-Chrząszcz, et al. Int J Mol Med. 2021 Jun;47(6):106. PMC8057295, Figure 2
Pathway figure: Schematic presentation of upstream regulation of the SHH signaling pathway and its associations with other cancer-related cellular pathways
